Target: IRF2BP2
Organism: Homo sapiens
Identifier: Q7Z5L9
Protein name: Interferon regulatory factor 2-binding protein 2

Regulation collected from pathway and interaction resources:
1. BIRC6+RPS27A complex activates IRF2BP2 [SIGNOR; PMID 34199813]
2. BIRC6+UBA52 complex activates IRF2BP2 [SIGNOR; PMID 34199813]
3. BIRC6+UBB complex activates IRF2BP2 [SIGNOR; PMID 34199813]
4. BIRC6+UBC complex activates IRF2BP2 [SIGNOR; PMID 34199813]
5. RPS27A+UBE2A complex activates IRF2BP2 [SIGNOR; PMID 34199813]
6. RPS27A+UBE2B complex activates IRF2BP2 [SIGNOR; PMID 34199813]
7. RPS27A+UBE2C complex activates IRF2BP2 [SIGNOR; PMID 34199813]
8. RPS27A+UBE2D1 complex activates IRF2BP2 [SIGNOR; PMID 34199813]
9. RPS27A+UBE2D2 complex activates IRF2BP2 [SIGNOR; PMID 34199813]
10. RPS27A+UBE2D3 complex activates IRF2BP2 [SIGNOR; PMID 34199813]
11. RPS27A+UBE2D4 complex activates IRF2BP2 [SIGNOR; PMID 34199813]
12. RPS27A+UBE2E1 complex activates IRF2BP2 [SIGNOR; PMID 34199813]
13. RPS27A+UBE2E2 complex activates IRF2BP2 [SIGNOR; PMID 34199813]
14. RPS27A+UBE2E3 complex activates IRF2BP2 [SIGNOR; PMID 34199813]
15. RPS27A+UBE2G1 complex activates IRF2BP2 [SIGNOR; PMID 34199813]
16. RPS27A+UBE2G2 complex activates IRF2BP2 [SIGNOR; PMID 34199813]
17. RPS27A+UBE2H complex activates IRF2BP2 [SIGNOR; PMID 34199813]
18. RPS27A+UBE2I complex activates IRF2BP2 [SIGNOR; PMID 34199813]
19. RPS27A+UBE2J1 complex activates IRF2BP2 [SIGNOR; PMID 34199813]
20. RPS27A+UBE2J2 complex activates IRF2BP2 [SIGNOR; PMID 34199813]
21. RPS27A+UBE2K complex activates IRF2BP2 [SIGNOR; PMID 34199813]
22. RPS27A+UBE2L3 complex activates IRF2BP2 [SIGNOR; PMID 34199813]
23. RPS27A+UBE2L5 complex activates IRF2BP2 [SIGNOR; PMID 34199813]
24. RPS27A+UBE2L6 complex activates IRF2BP2 [SIGNOR; PMID 34199813]
25. RPS27A+UBE2M complex activates IRF2BP2 [SIGNOR; PMID 34199813]
26. RPS27A+UBE2N complex activates IRF2BP2 [SIGNOR; PMID 34199813]
27. RPS27A+UBE2NL complex activates IRF2BP2 [SIGNOR; PMID 34199813]
28. RPS27A+UBE2Q1 complex activates IRF2BP2 [SIGNOR; PMID 34199813]
29. RPS27A+UBE2Q2 complex activates IRF2BP2 [SIGNOR; PMID 34199813]
30. RPS27A+UBE2R2 complex activates IRF2BP2 [SIGNOR; PMID 34199813]
31. RPS27A+UBE2S complex activates IRF2BP2 [SIGNOR; PMID 34199813]
32. RPS27A+UBE2T complex activates IRF2BP2 [SIGNOR; PMID 34199813]
33. RPS27A+UBE2U complex activates IRF2BP2 [SIGNOR; PMID 34199813]
34. RPS27A+UBE2V1 complex activates IRF2BP2 [SIGNOR; PMID 34199813]
35. RPS27A+UBE2V2 complex activates IRF2BP2 [SIGNOR; PMID 34199813]
36. RPS27A+UBE2W complex activates IRF2BP2 [SIGNOR; PMID 34199813]
37. RPS27A+UBE2Z complex activates IRF2BP2 [SIGNOR; PMID 34199813]
38. UBA52+UBE2A complex activates IRF2BP2 [SIGNOR; PMID 34199813]
39. UBA52+UBE2B complex activates IRF2BP2 [SIGNOR; PMID 34199813]
40. UBA52+UBE2C complex activates IRF2BP2 [SIGNOR; PMID 34199813]
41. UBA52+UBE2D1 complex activates IRF2BP2 [SIGNOR; PMID 34199813]
42. UBA52+UBE2D2 complex activates IRF2BP2 [SIGNOR; PMID 34199813]
43. UBA52+UBE2D3 complex activates IRF2BP2 [SIGNOR; PMID 34199813]
44. UBA52+UBE2D4 complex activates IRF2BP2 [SIGNOR; PMID 34199813]
45. UBA52+UBE2E1 complex activates IRF2BP2 [SIGNOR; PMID 34199813]
46. UBA52+UBE2E2 complex activates IRF2BP2 [SIGNOR; PMID 34199813]
47. UBA52+UBE2E3 complex activates IRF2BP2 [SIGNOR; PMID 34199813]
48. UBA52+UBE2G1 complex activates IRF2BP2 [SIGNOR; PMID 34199813]
49. UBA52+UBE2G2 complex activates IRF2BP2 [SIGNOR; PMID 34199813]
50. UBA52+UBE2H complex activates IRF2BP2 [SIGNOR; PMID 34199813]
51. UBA52+UBE2I complex activates IRF2BP2 [SIGNOR; PMID 34199813]
52. UBA52+UBE2J1 complex activates IRF2BP2 [SIGNOR; PMID 34199813]
53. UBA52+UBE2J2 complex activates IRF2BP2 [SIGNOR; PMID 34199813]
54. UBA52+UBE2K complex activates IRF2BP2 [SIGNOR; PMID 34199813]
55. UBA52+UBE2L3 complex activates IRF2BP2 [SIGNOR; PMID 34199813]
56. UBA52+UBE2L5 complex activates IRF2BP2 [SIGNOR; PMID 34199813]
57. UBA52+UBE2L6 complex activates IRF2BP2 [SIGNOR; PMID 34199813]
58. UBA52+UBE2M complex activates IRF2BP2 [SIGNOR; PMID 34199813]
59. UBA52+UBE2N complex activates IRF2BP2 [SIGNOR; PMID 34199813]
60. UBA52+UBE2NL complex activates IRF2BP2 [SIGNOR; PMID 34199813]
61. UBA52+UBE2Q1 complex activates IRF2BP2 [SIGNOR; PMID 34199813]
62. UBA52+UBE2Q2 complex activates IRF2BP2 [SIGNOR; PMID 34199813]
63. UBA52+UBE2R2 complex activates IRF2BP2 [SIGNOR; PMID 34199813]
64. UBA52+UBE2S complex activates IRF2BP2 [SIGNOR; PMID 34199813]
65. UBA52+UBE2T complex activates IRF2BP2 [SIGNOR; PMID 34199813]
66. UBA52+UBE2U complex activates IRF2BP2 [SIGNOR; PMID 34199813]
67. UBA52+UBE2V1 complex activates IRF2BP2 [SIGNOR; PMID 34199813]
68. UBA52+UBE2V2 complex activates IRF2BP2 [SIGNOR; PMID 34199813]
69. UBA52+UBE2W complex activates IRF2BP2 [SIGNOR; PMID 34199813]
70. UBA52+UBE2Z complex activates IRF2BP2 [SIGNOR; PMID 34199813]
71. UBB+UBE2A complex activates IRF2BP2 [SIGNOR; PMID 34199813]
72. UBB+UBE2B complex activates IRF2BP2 [SIGNOR; PMID 34199813]
73. UBB+UBE2C complex activates IRF2BP2 [SIGNOR; PMID 34199813]
74. UBB+UBE2D1 complex activates IRF2BP2 [SIGNOR; PMID 34199813]
75. UBB+UBE2D2 complex activates IRF2BP2 [SIGNOR; PMID 34199813]
76. UBB+UBE2D3 complex activates IRF2BP2 [SIGNOR; PMID 34199813]
77. UBB+UBE2D4 complex activates IRF2BP2 [SIGNOR; PMID 34199813]
78. UBB+UBE2E1 complex activates IRF2BP2 [SIGNOR; PMID 34199813]
79. UBB+UBE2E2 complex activates IRF2BP2 [SIGNOR; PMID 34199813]
80. UBB+UBE2E3 complex activates IRF2BP2 [SIGNOR; PMID 34199813]
81. UBB+UBE2G1 complex activates IRF2BP2 [SIGNOR; PMID 34199813]
82. UBB+UBE2G2 complex activates IRF2BP2 [SIGNOR; PMID 34199813]
83. UBB+UBE2H complex activates IRF2BP2 [SIGNOR; PMID 34199813]
84. UBB+UBE2I complex activates IRF2BP2 [SIGNOR; PMID 34199813]
85. UBB+UBE2J1 complex activates IRF2BP2 [SIGNOR; PMID 34199813]
86. UBB+UBE2J2 complex activates IRF2BP2 [SIGNOR; PMID 34199813]
87. UBB+UBE2K complex activates IRF2BP2 [SIGNOR; PMID 34199813]
88. UBB+UBE2L3 complex activates IRF2BP2 [SIGNOR; PMID 34199813]
89. UBB+UBE2L5 complex activates IRF2BP2 [SIGNOR; PMID 34199813]
90. UBB+UBE2L6 complex activates IRF2BP2 [SIGNOR; PMID 34199813]
91. UBB+UBE2M complex activates IRF2BP2 [SIGNOR; PMID 34199813]
92. UBB+UBE2N complex activates IRF2BP2 [SIGNOR; PMID 34199813]
93. UBB+UBE2NL complex activates IRF2BP2 [SIGNOR; PMID 34199813]
94. UBB+UBE2Q1 complex activates IRF2BP2 [SIGNOR; PMID 34199813]
95. UBB+UBE2Q2 complex activates IRF2BP2 [SIGNOR; PMID 34199813]
96. UBB+UBE2R2 complex activates IRF2BP2 [SIGNOR; PMID 34199813]
97. UBB+UBE2S complex activates IRF2BP2 [SIGNOR; PMID 34199813]
98. UBB+UBE2T complex activates IRF2BP2 [SIGNOR; PMID 34199813]
99. UBB+UBE2U complex activates IRF2BP2 [SIGNOR; PMID 34199813]
100. UBB+UBE2V1 complex activates IRF2BP2 [SIGNOR; PMID 34199813]
101. UBB+UBE2V2 complex activates IRF2BP2 [SIGNOR; PMID 34199813]
102. UBB+UBE2W complex activates IRF2BP2 [SIGNOR; PMID 34199813]
103. UBB+UBE2Z complex activates IRF2BP2 [SIGNOR; PMID 34199813]
104. UBC+UBE2A complex activates IRF2BP2 [SIGNOR; PMID 34199813]
105. UBC+UBE2B complex activates IRF2BP2 [SIGNOR; PMID 34199813]
106. UBC+UBE2C complex activates IRF2BP2 [SIGNOR; PMID 34199813]
107. UBC+UBE2D1 complex activates IRF2BP2 [SIGNOR; PMID 34199813]
108. UBC+UBE2D2 complex activates IRF2BP2 [SIGNOR; PMID 34199813]
109. UBC+UBE2D3 complex activates IRF2BP2 [SIGNOR; PMID 34199813]
110. UBC+UBE2D4 complex activates IRF2BP2 [SIGNOR; PMID 34199813]
111. UBC+UBE2E1 complex activates IRF2BP2 [SIGNOR; PMID 34199813]
112. UBC+UBE2E2 complex activates IRF2BP2 [SIGNOR; PMID 34199813]
113. UBC+UBE2E3 complex activates IRF2BP2 [SIGNOR; PMID 34199813]
114. UBC+UBE2G1 complex activates IRF2BP2 [SIGNOR; PMID 34199813]
115. UBC+UBE2G2 complex activates IRF2BP2 [SIGNOR; PMID 34199813]
116. UBC+UBE2H complex activates IRF2BP2 [SIGNOR; PMID 34199813]
117. UBC+UBE2I complex activates IRF2BP2 [SIGNOR; PMID 34199813]
118. UBC+UBE2J1 complex activates IRF2BP2 [SIGNOR; PMID 34199813]
119. UBC+UBE2J2 complex activates IRF2BP2 [SIGNOR; PMID 34199813]
120. UBC+UBE2K complex activates IRF2BP2 [SIGNOR; PMID 34199813]
121. UBC+UBE2L3 complex activates IRF2BP2 [SIGNOR; PMID 34199813]
122. UBC+UBE2L5 complex activates IRF2BP2 [SIGNOR; PMID 34199813]
123. UBC+UBE2L6 complex activates IRF2BP2 [SIGNOR; PMID 34199813]
124. UBC+UBE2M complex activates IRF2BP2 [SIGNOR; PMID 34199813]
125. UBC+UBE2N complex activates IRF2BP2 [SIGNOR; PMID 34199813]
126. UBC+UBE2NL complex activates IRF2BP2 [SIGNOR; PMID 34199813]
127. UBC+UBE2Q1 complex activates IRF2BP2 [SIGNOR; PMID 34199813]
128. UBC+UBE2Q2 complex activates IRF2BP2 [SIGNOR; PMID 34199813]
129. UBC+UBE2R2 complex activates IRF2BP2 [SIGNOR; PMID 34199813]
130. UBC+UBE2S complex activates IRF2BP2 [SIGNOR; PMID 34199813]
131. UBC+UBE2T complex activates IRF2BP2 [SIGNOR; PMID 34199813]
132. UBC+UBE2U complex activates IRF2BP2 [SIGNOR; PMID 34199813]
133. UBC+UBE2V1 complex activates IRF2BP2 [SIGNOR; PMID 34199813]
134. UBC+UBE2V2 complex activates IRF2BP2 [SIGNOR; PMID 34199813]
135. UBC+UBE2W complex activates IRF2BP2 [SIGNOR; PMID 34199813]
136. UBC+UBE2Z complex activates IRF2BP2 [SIGNOR; PMID 34199813]
137. AR (Androgen receptor) regulates transcription of IRF2BP2 [HTRIdb; PMID 20610535]
138. CDX1 (Homeobox protein CDX-1) induces transcription of IRF2BP2 [TRRUST, DoRothEA confidence D; PMID 23185413]
139. E2F4 (Transcription factor E2F4) regulates transcription of IRF2BP2 [HTRIdb, PAZAR, ReMap, DoRothEA confidence B; PMID 17531812]
140. FOXP3 (Forkhead box protein P3) regulates transcription of IRF2BP2 [HTRIdb; PMID 20554955]
141. HIF1A (Hypoxia-inducible factor 1-alpha) regulates transcription of IRF2BP2 [HTRIdb; PMID 19828020]
142. TP53 (Cellular tumor antigen p53) regulates transcription of IRF2BP2 [PAZAR, ReMap, DoRothEA confidence B; PMID 21394211]
143. TP73 (Tumor protein p73) regulates transcription of IRF2BP2 [HTRIdb; PMID 21245298]
144. Binding partners, no direction known: VGLL4 [HINT, Lit-BM-17; PMID 20702774, 33961781, 26186194]

Intercellular roles and location: intracellular